Reaction: reduced [NADPH--hemoprotein reductase] + a flavanone + O2 = oxidized [NADPH--hemoprotein reductase] + a flavone + 2 H2O
Not balanced or not checked.

The same reaction in each source database:
- Rhea: a flavanone + reduced [NADPH--hemoprotein reductase] + O2 = a flavone + oxidized [NADPH--hemoprotein reductase] + 2 H2O + H(+)

Names: flavone synthase II
EC numbers: 1.14.19.76 (flavone synthase II)
Source identifiers: Rhea 57680
MetaNetX MNXR170971
